Reaction: metformin (MNXM724952) [side 1] = metformin (MNXM724952) [side 2]
Mass and charge balanced. Transport between compartments.

The same reaction in each source database:
- BiGG: Metformin [extracellular] = Metformin [cytosol]
- VMH: Metformin [cytosol] => Metformin [extracellular]

Names: HMR 9583

Source identifiers: BiGG HMR_9583, VMH HMR_9583
MetaNetX MNXR158878
